Curated chemical-gene interactions, Comparative Toxicogenomics Database
Organism: Cricetulus griseus

The compound results in increased expression of protein:
- CAT (PMID 18793623)

Interactions in context:
- the compound inhibits the reaction [Hydrogen Peroxide results in increased phosphorylation of H2AX protein] (PMID 18793623)

Compound: morin (MeSH C008548)
